Myh7b (MGI:MGI:3710243)
Organism: Mus musculus
Type: Gene Ontology causal activity model

Other statements:
- Myh7b (located in cardiac myofibril) [direct assay: PMID 22422726]